pyeongwee-san extract
Homo sapiens, Comparative Toxicogenomics Database, MeSH C562348

Interactions in context:
- pyeongwee-san extract inhibits the reaction [[Tetradecanoylphorbol Acetate co-treated with Calcimycin] results in increased expression of and results in increased activity of HDC protein] (PMID 27553716)

Effects on cell and tissue processes:
- pyeongwee-san extract inhibits the reaction [[Tetradecanoylphorbol Acetate co-treated with Calcimycin] affects cellular calcium ion homeostasis], in Mast Cells, Cell Line (PMID 27553716)
- pyeongwee-san extract inhibits the reaction [[Tetradecanoylphorbol Acetate co-treated with Calcimycin] results in increased histamine secretion by mast cell], in Mast Cells, Cell Line (PMID 27553716)
